Top networks and gene connections.Notes: Literature-based clustering of differentially expressed genes using Ingenuity Pathway Analysis (IPA) after 78 hours of 100 µM corilagin stimulation in SKOV3 cells
Apoptotic and genomic effects of corilagin on SKOV3 ovarian cancer cell line. Rukset Attar, et al. Onco Targets Ther. 2017;10:1941-1946. PMC5384738, F4

Top networks and gene connections.Notes: Literature-based clustering of differentially expressed genes using Ingenuity Pathway Analysis (IPA) after 78 hours of 100 µM corilagin stimulation in SKOV3 cells. According to IPA, three major pathways emerged: antigen processing and presentation, a MAPK signaling pathway, and a chemokine signaling pathway.

Candidate Homo sapiens genes, from OCR of the figure and alias matching: PRKACA, YWHAB, LYN, EGFR, APP, HLA-DRA
